Doxorubicin (part 7 of 15)
Rattus norvegicus, Comparative Toxicogenomics Database, MeSH D004317

- Carvedilol inhibits the reaction [Doxorubicin results in increased expression of OLR1 protein] (PMID 16055083)
- OLR1 protein results in increased susceptibility to Doxorubicin (PMID 16055083)
- Razoxane inhibits the reaction [Doxorubicin results in increased expression of OLR1 mRNA] (PMID 16055083)
- Razoxane inhibits the reaction [Doxorubicin results in increased expression of OLR1 protein] (PMID 16055083)
- Acetylcysteine inhibits the reaction [Doxorubicin results in decreased expression of OPA1 protein] (PMID 37499777)
- Melatonin inhibits the reaction [Doxorubicin results in decreased expression of OPA1 protein] (PMID 35093381)
- Verteporfin inhibits the reaction [Melatonin inhibits the reaction [Doxorubicin results in decreased expression of OPA1 protein]] (PMID 35093381)
- YAP1 protein affects the reaction [Melatonin inhibits the reaction [Doxorubicin results in decreased expression of OPA1 protein]] (PMID 35093381)
- OTUD7B protein inhibits the reaction [Doxorubicin results in decreased expression of SQSTM1 protein] (PMID 36639017)
- Sirolimus inhibits the reaction [OTUD7B protein inhibits the reaction [Doxorubicin results in decreased expression of SQSTM1 protein]] (PMID 36639017)
- 2-(2-amino-3-methoxyphenyl)-4H-1-benzopyran-4-one inhibits the reaction [Doxorubicin results in increased cleavage of PARP1 protein] (PMID 18775851)
- 5-amino-7-(cyclohexylamino)-1-ethyl-6-fluoro-4-oxo-1,4-dihydroquinoline-3-carboxylic acid inhibits the reaction [Doxorubicin results in increased cleavage of PARP1 protein] (PMID 32075913)
- 7-monohydroxyethylrutoside inhibits the reaction [Doxorubicin results in increased cleavage of PARP1 protein] (PMID 17285121)
- Caffeine inhibits the reaction [Doxorubicin results in increased cleavage of PARP1 protein] (PMID 30377735)
- caryophyllene inhibits the reaction [Doxorubicin results in increased cleavage of PARP1 protein] (PMID 30836069)
- Doxorubicin inhibits the reaction [SFRP1 protein binds to PARP1 protein] (PMID 30377735)
- Doxorubicin results in increased expression of and results in increased cleavage of PARP1 protein (PMID 21194538)
- empagliflozin inhibits the reaction [Doxorubicin results in increased expression of PARP1 protein] (PMID 39426736)
- Heparin promotes the reaction [Doxorubicin results in increased cleavage of PARP1 protein] (PMID 30377735)
- iodopravadoline inhibits the reaction [caryophyllene inhibits the reaction [Doxorubicin results in increased cleavage of PARP1 protein]] (PMID 30836069)
- kaempferol inhibits the reaction [Doxorubicin results in increased cleavage of PARP1 protein] (PMID 22155320)
- Lithium Chloride inhibits the reaction [Doxorubicin results in increased cleavage of PARP1 protein] (PMID 30377735)
- Melatonin inhibits the reaction [Doxorubicin results in increased expression of PARP1 protein modified form] (PMID 29966675)
- PARP1 protein inhibits the reaction [SFRP1 protein inhibits the reaction [Doxorubicin results in increased cleavage of PARP1 protein]] (PMID 30377735)
- pifithrin inhibits the reaction [Doxorubicin results in increased cleavage of PARP1 protein] (PMID 16687611)
- Quercetin inhibits the reaction [Doxorubicin results in increased cleavage of PARP1 protein] (PMID 24902966)
- RAB10 protein inhibits the reaction [Doxorubicin results in increased cleavage of PARP1 protein] (PMID 36309171)
- SFRP1 protein inhibits the reaction [Doxorubicin results in increased cleavage of PARP1 protein] (PMID 30377735)
- TNF protein promotes the reaction [Doxorubicin results in increased cleavage of PARP1 protein] (PMID 17651020)
- U 0126 inhibits the reaction [Doxorubicin results in increased cleavage of PARP1 protein] (PMID 18775851)
- Fungal Polysaccharides inhibits the reaction [Doxorubicin results in decreased expression of PCNA mRNA] (PMID 27181935)
- hesperetin inhibits the reaction [Doxorubicin results in decreased expression of PCNA mRNA] (PMID 34933056)
- Phosphocreatine inhibits the reaction [Doxorubicin results in increased expression of PDGFRA mRNA] (PMID 37597758)
- SIRT6 protein inhibits the reaction [Doxorubicin results in increased expression of PDK4 mRNA] (PMID 38395252)
- Razoxane inhibits the reaction [Doxorubicin results in increased expression of PFKP mRNA] (PMID 19915844)
- 3,8-dihydroxy-6H-dibenzo(b,d)pyran-6-one inhibits the reaction [Doxorubicin results in decreased expression of PINK1 protein] (PMID 39725191)
- 3-methyladenine inhibits the reaction [3,8-dihydroxy-6H-dibenzo(b,d)pyran-6-one inhibits the reaction [Doxorubicin results in decreased expression of PINK1 protein]] (PMID 39725191)
- Betaine inhibits the reaction [Doxorubicin results in increased expression of PINK1 protein] (PMID 38651543)
- Melatonin inhibits the reaction [Doxorubicin results in increased expression of PINK1 protein] (PMID 29966675)
- PINK1 protein affects the reaction [3,8-dihydroxy-6H-dibenzo(b,d)pyran-6-one inhibits the reaction [Doxorubicin results in decreased expression of PRKN protein]] (PMID 39725191)
- PINK1 protein affects the reaction [3,8-dihydroxy-6H-dibenzo(b,d)pyran-6-one inhibits the reaction [Doxorubicin results in increased expression of SQSTM1 protein]] (PMID 39725191)
- N-benzyladriamycin-14-valerate inhibits the reaction [Doxorubicin results in increased phosphorylation of PLN protein] (PMID 20668052)
- Fungal Polysaccharides inhibits the reaction [Doxorubicin results in decreased expression of PMS1 mRNA] (PMID 27181935)
- Razoxane inhibits the reaction [Doxorubicin results in increased expression of POSTN mRNA] (PMID 19915844)
- [PPARA protein binds to RELA protein] inhibits the reaction [Doxorubicin results in increased localization of RELA protein] (PMID 17671096)
- PPARA protein inhibits the reaction [Doxorubicin results in increased abundance of Reactive Oxygen Species] (PMID 17671096)
- caryophyllene inhibits the reaction [Doxorubicin results in decreased expression of PPARG protein] (PMID 30836069)
- corilagin inhibits the reaction [Doxorubicin results in increased expression of PPARG protein] (PMID 34605098)
- dapagliflozin inhibits the reaction [Doxorubicin results in decreased expression of PPARG protein] (PMID 38997059)
- iodopravadoline inhibits the reaction [caryophyllene inhibits the reaction [Doxorubicin results in decreased expression of PPARG protein]] (PMID 30836069)
- puag-haad inhibits the reaction [Doxorubicin results in decreased expression of PPARG protein] (PMID 38997059)
- Vitamin E inhibits the reaction [Doxorubicin results in decreased expression of PPARG protein] (PMID 38997059)
- Melatonin inhibits the reaction [Doxorubicin results in decreased expression of PPARGC1A protein] (PMID 29966675)
- Phosphocreatine inhibits the reaction [Doxorubicin results in decreased expression of PPARGC1A protein] (PMID 39043266)
- Razoxane inhibits the reaction [Doxorubicin results in increased expression of PPP1R12A mRNA] (PMID 19915844)
- Fungal Polysaccharides inhibits the reaction [Doxorubicin results in increased expression of PPP1R15A mRNA] (PMID 27181935)
- Razoxane inhibits the reaction [Doxorubicin results in increased expression of PPP1R2 mRNA] (PMID 19915844)
- Razoxane inhibits the reaction [Doxorubicin results in increased expression of PPP2CA mRNA] (PMID 19915844)
- SIRT6 protein inhibits the reaction [Doxorubicin results in decreased expression of PRDX5 mRNA] (PMID 34713381)
- Propofol inhibits the reaction [Doxorubicin results in increased cleavage of PRKCD protein] (PMID 22015447)
- 3,8-dihydroxy-6H-dibenzo(b,d)pyran-6-one inhibits the reaction [Doxorubicin results in decreased expression of PRKN protein] (PMID 39725191)
- 3-methyladenine inhibits the reaction [3,8-dihydroxy-6H-dibenzo(b,d)pyran-6-one inhibits the reaction [Doxorubicin results in decreased expression of PRKN protein]] (PMID 39725191)
- Doxorubicin inhibits the reaction [YAP1 protein binds to PRKN promoter] (PMID 32434049)
- PRKN protein results in decreased susceptibility to Doxorubicin (PMID 32434049)
- plumbagin inhibits the reaction [Doxorubicin results in decreased phosphorylation of PTEN protein] (PMID 32691977)
- 4-(5-(4-chlorophenyl)-3-(trifluoromethyl)-1H-pyrazol-1-yl)benzenesulfonamide inhibits the reaction [Doxorubicin results in increased activity of PTGS2 protein] (PMID 11518732)
- Amiloride inhibits the reaction [Doxorubicin results in increased expression of PTGS2 protein] (PMID 34656704)
- caryophyllene inhibits the reaction [Doxorubicin results in increased expression of PTGS2 protein] (PMID 30836069)
- Curcumin inhibits the reaction [Doxorubicin results in increased expression of PTGS2 protein] (PMID 29315967)
- Doxorubicin inhibits the reaction [Isoproterenol results in increased expression of PTGS2 protein] (PMID 22908232)
- ferrostatin-1 inhibits the reaction [Doxorubicin results in increased expression of PTGS2 mRNA] (PMID 38573338)
- ferrostatin-1 inhibits the reaction [Doxorubicin results in increased expression of PTGS2 protein] (PMID 38573338)
- iodopravadoline inhibits the reaction [caryophyllene inhibits the reaction [Doxorubicin results in increased expression of PTGS2 protein]] (PMID 30836069)
- Phosphocreatine inhibits the reaction [Doxorubicin results in increased expression of PTGS2 mRNA] (PMID 37597758)
- protosappanin A inhibits the reaction [Doxorubicin results in increased expression of PTGS2 mRNA] (PMID 38984448)
- tannic acid inhibits the reaction [Doxorubicin results in increased expression of PTGS2 mRNA] (PMID 35987278)
- Fungal Polysaccharides inhibits the reaction [Doxorubicin results in decreased expression of PTTG1 mRNA] (PMID 27181935)
- plumbagin inhibits the reaction [Doxorubicin results in increased expression of PYGB protein] (PMID 32691977)
- Curcumin inhibits the reaction [Doxorubicin results in increased expression of RAC1 mRNA] (PMID 34047412)
- Fungal Polysaccharides inhibits the reaction [Doxorubicin results in decreased expression of RAD18 mRNA] (PMID 27181935)
- Fungal Polysaccharides inhibits the reaction [Doxorubicin results in decreased expression of RAD21 mRNA] (PMID 27181935)
- Fungal Polysaccharides inhibits the reaction [Doxorubicin results in decreased expression of RAD51 mRNA] (PMID 27181935)
- Quercetin inhibits the reaction [Doxorubicin results in decreased expression of RAD51 protein] (PMID 24902966)
- Fungal Polysaccharides inhibits the reaction [Doxorubicin results in decreased expression of RAD51B mRNA] (PMID 27181935)
- Proanthocyanidins inhibits the reaction [Doxorubicin results in decreased expression of RB1 protein] (PMID 33484087)
- Acetylcysteine inhibits the reaction [Doxorubicin results in increased phosphorylation of RELA protein] (PMID 29087013)
- Amiloride inhibits the reaction [Doxorubicin results in increased expression of RELA protein] (PMID 34656704)
- benazepril inhibits the reaction [Doxorubicin results in increased expression of RELA mRNA] (PMID 15157388)
- Betaine inhibits the reaction [Doxorubicin results in increased expression of RELA protein] (PMID 38651543)
- Carvedilol inhibits the reaction [Doxorubicin results in increased expression of RELA protein] (PMID 26036690)
- caryophyllene inhibits the reaction [Doxorubicin results in increased expression of RELA protein] (PMID 30836069)
- celastrol inhibits the reaction [Doxorubicin results in increased expression of and results in increased phosphorylation of and results in increased activity of RELA protein] (PMID 30588110)
- Curcumin inhibits the reaction [Doxorubicin results in increased expression of RELA protein] (PMID 34047412)
- diallyl trisulfide inhibits the reaction [Doxorubicin results in increased phosphorylation of RELA protein] (PMID 29087013)
- dioscin inhibits the reaction [Doxorubicin results in increased expression of RELA protein] (PMID 28082111)
- Doxorubicin results in increased expression of and results in increased localization of RELA mRNA (PMID 15157388)
- Doxorubicin results in increased expression of and results in increased phosphorylation of and results in increased activity of RELA protein (PMID 30588110)
- Doxorubicin results in increased localization of and results in increased activity of RELA protein (PMID 18400355)
- Doxorubicin results in increased phosphorylation of and affects the localization of RELA protein (PMID 17223244)
- empagliflozin inhibits the reaction [Doxorubicin results in increased phosphorylation of RELA protein] (PMID 39426736)
- Febuxostat inhibits the reaction [Doxorubicin results in increased expression of RELA protein] (PMID 26036690)
- Fenofibrate inhibits the reaction [Doxorubicin results in increased expression of RELA protein] (PMID 36988379)
- Fenofibrate promotes the reaction [Pioglitazone inhibits the reaction [Doxorubicin results in increased expression of RELA protein]] (PMID 36988379)
- galangin inhibits the reaction [Doxorubicin results in increased expression of RELA protein modified form] (PMID 35843304)
- geraniol inhibits the reaction [Doxorubicin results in increased expression of RELA protein] (PMID 34343525)
- iodopravadoline inhibits the reaction [caryophyllene inhibits the reaction [Doxorubicin results in increased expression of RELA protein]] (PMID 30836069)
- Losartan inhibits the reaction [Doxorubicin results in increased expression of RELA mRNA] (PMID 15157388)
- Pioglitazone inhibits the reaction [Doxorubicin results in increased expression of RELA protein] (PMID 36988379)
- Pioglitazone promotes the reaction [Fenofibrate inhibits the reaction [Doxorubicin results in increased expression of RELA protein]] (PMID 36988379)
- Simvastatin inhibits the reaction [Doxorubicin results in increased expression of RELA protein] (PMID 18791746)
- galangin inhibits the reaction [Doxorubicin results in increased phosphorylation of RIPK1 protein] (PMID 35843304)
- GSK2795039 inhibits the reaction [Doxorubicin results in increased phosphorylation of RIPK1 protein] (PMID 36764612)
- SIRT6 protein inhibits the reaction [Doxorubicin results in increased expression of RIPK1 protein modified form] (PMID 34713381)
- 7-oxozeanol promotes the reaction [Doxorubicin results in increased expression of RIPK3 protein] (PMID 34358621)
- galangin inhibits the reaction [Doxorubicin results in increased phosphorylation of RIPK3 protein] (PMID 35843304)
- GSK2795039 inhibits the reaction [Doxorubicin results in increased phosphorylation of RIPK3 protein] (PMID 36764612)
- Phosphocreatine inhibits the reaction [Doxorubicin results in increased expression of RIPK3 protein] (PMID 34358621)
- SIRT6 protein inhibits the reaction [Doxorubicin results in increased expression of RIPK3 protein] (PMID 34713381)
- 4,6-dimorpholino-N-(4-nitrophenyl)-1,3,5-triazin-2-amine inhibits the reaction [dehydroandrographolide inhibits the reaction [Doxorubicin results in increased phosphorylation of RPS6KB1 protein]] (PMID 38964637)
- dehydroandrographolide inhibits the reaction [Doxorubicin results in increased phosphorylation of RPS6KB1 protein] (PMID 38964637)
- Razoxane inhibits the reaction [Doxorubicin results in increased expression of SCN1A mRNA] (PMID 19915844)
- Caffeine inhibits the reaction [Doxorubicin results in increased secretion of SFRP1 protein] (PMID 30377735)
- Doxorubicin results in decreased expression of and results in increased secretion of SFRP1 protein (PMID 30377735)
- Heparin promotes the reaction [Doxorubicin results in increased secretion of SFRP1 protein] (PMID 30377735)
- SFRP1 protein results in increased susceptibility to Doxorubicin (PMID 30377735)
- Doxorubicin results in increased expression of and results in decreased phosphorylation of and affects the localization of SHC1 protein (PMID 26318906)
- hispidin inhibits the reaction [Doxorubicin results in increased expression of and results in decreased phosphorylation of and affects the localization of SHC1 protein] (PMID 26318906)
- SHC1 protein promotes the reaction [Doxorubicin results in increased expression of TP53 protein] (PMID 26318906)
- SHC1 protein results in increased susceptibility to Doxorubicin (PMID 26318906)
- Canagliflozin inhibits the reaction [Doxorubicin results in decreased expression of SIRT1 protein] (PMID 39631538)
- empagliflozin inhibits the reaction [Doxorubicin results in decreased expression of SIRT1 protein] (PMID 39426736)
- Melatonin inhibits the reaction [Doxorubicin results in decreased expression of SIRT1 protein] (PMID 29966675)
- vinpocetine inhibits the reaction [Doxorubicin results in decreased expression of SIRT1 protein] (PMID 36270296)
- SC-66 compound inhibits the reaction [SIRT4 protein inhibits the reaction [Doxorubicin results in decreased expression of SQSTM1 protein]] (PMID 35134463)
- Sirolimus inhibits the reaction [SIRT4 protein inhibits the reaction [Doxorubicin results in decreased expression of SQSTM1 protein]] (PMID 35134463)
- SIRT4 protein inhibits the reaction [Doxorubicin results in decreased expression of SQSTM1 protein] (PMID 35134463)
- Doxorubicin promotes the reaction [SIRT6 protein binds to TP53 protein] (PMID 34713381)
- Doxorubicin results in decreased expression of and results in decreased activity of SIRT6 protein (PMID 38395252)
- GW 6471 inhibits the reaction [SIRT6 protein inhibits the reaction [Doxorubicin results in increased expression of TNF mRNA]] (PMID 38395252)
- GW 6471 inhibits the reaction [SIRT6 protein inhibits the reaction [Doxorubicin results in increased expression of TP53 mRNA]] (PMID 38395252)
- GW 6471 inhibits the reaction [SIRT6 protein inhibits the reaction [Doxorubicin results in increased secretion of TNF protein]] (PMID 38395252)
- SIRT6 protein inhibits the reaction [Doxorubicin results in decreased expression of SOD2 mRNA] (PMID 34713381)
- SIRT6 protein inhibits the reaction [Doxorubicin results in increased acetylation of TP53 protein] (PMID 34713381)
- SIRT6 protein inhibits the reaction [Doxorubicin results in increased expression of TNF mRNA] (PMID 38395252)
- SIRT6 protein inhibits the reaction [Doxorubicin results in increased expression of TP53 mRNA] (PMID 38395252)
- SIRT6 protein inhibits the reaction [Doxorubicin results in increased secretion of TNF protein] (PMID 38395252)
- Deferoxamine promotes the reaction [Doxorubicin results in increased expression of SLC11A2 mRNA] (PMID 24089420)
- Deferoxamine promotes the reaction [Doxorubicin results in increased expression of SLC11A2 protein] (PMID 24089420)
- [Deferoxamine promotes the reaction [Doxorubicin results in increased expression of SLC11A2 protein]] which results in increased uptake of Copper (PMID 24089420)
- [Doxorubicin results in increased expression of SLC11A2 protein] which results in increased uptake of Iron (PMID 24089420)
- Carnitine inhibits the reaction [Doxorubicin results in decreased expression of SLC22A5 mRNA] (PMID 20470772)
- Doxorubicin results in decreased expression of and results in decreased activity of SLC25A4 protein (PMID 16427179)
- qiangxin affects the reaction [Doxorubicin affects the expression of SLC2A1 protein] (PMID 36805482)
- qiangxin affects the reaction [Doxorubicin affects the expression of SLC2A4 protein] (PMID 36805482)
- Amiloride inhibits the reaction [Doxorubicin results in increased expression of SLC9A1 protein] (PMID 34656704)
- Chitosan analog inhibits the reaction [Doxorubicin results in decreased expression of SOD1 mRNA] (PMID 30928397)
- Deferiprone inhibits the reaction [Doxorubicin results in decreased activity of SOD1 protein] (PMID 17007740)
- Propofol inhibits the reaction [Doxorubicin results in decreased expression of SOD1 protein] (PMID 22015447)
- Quercetin inhibits the reaction [Doxorubicin results in decreased activity of SOD1 protein] (PMID 30636491)
- tannic acid inhibits the reaction [Doxorubicin results in decreased activity of SOD1 protein] (PMID 35987278)
- tannic acid inhibits the reaction [Doxorubicin results in decreased expression of SOD1 mRNA] (PMID 35987278)
- 2,2'-(hydroxynitrosohydrazono)bis-ethanamine inhibits the reaction [Doxorubicin results in increased expression of SOD2 protein] (PMID 19286953)
- 6-chloro-2,3,4,9-tetrahydro-1H-carbazole-1-carboxamide inhibits the reaction [sesamin inhibits the reaction [Doxorubicin results in decreased expression of and results in decreased activity of SOD2 protein]] (PMID 24211423)
- Carvedilol inhibits the reaction [Doxorubicin results in decreased expression of SOD2 protein] (PMID 26036690)
- Doxorubicin affects the expression of and affects the activity of SOD2 protein (PMID 20666448)
- Doxorubicin results in decreased expression of and results in decreased activity of SOD2 protein (PMID 24211423, 37499777)
- Drugs, Chinese Herbal inhibits the reaction [Doxorubicin results in decreased activity of SOD2 protein] (PMID 17582587)
- epigallocatechin gallate affects the reaction [Doxorubicin affects the expression of and affects the activity of SOD2 protein] (PMID 20666448)
- Febuxostat inhibits the reaction [Doxorubicin results in decreased expression of SOD2 protein] (PMID 26036690)
- Phosphocreatine inhibits the reaction [Doxorubicin results in decreased expression of SOD2 protein] (PMID 37597758)
- [Probucol co-treated with Doxorubicin] results in increased activity of SOD2 protein (PMID 10912462)
- Probucol inhibits the reaction [Doxorubicin results in decreased expression of SOD2 mRNA] (PMID 10912462)
- Probucol inhibits the reaction [Doxorubicin results in decreased expression of SOD2 protein] (PMID 10912462)
- Propofol inhibits the reaction [Doxorubicin results in decreased expression of SOD2 protein] (PMID 22015447)
- sesamin inhibits the reaction [Doxorubicin results in decreased expression of and results in decreased activity of SOD2 protein] (PMID 24211423)
- tetrakis(N-methyl-4-pyridiniumyl)porphine manganese(III) complex inhibits the reaction [Doxorubicin results in increased expression of SOD2 protein] (PMID 19286953)
- Acetylcysteine inhibits the reaction [Doxorubicin results in decreased expression of SOD3 protein] (PMID 34358621)
- Phosphocreatine inhibits the reaction [Doxorubicin results in decreased expression of SOD3 protein] (PMID 34358621)
- 3,8-dihydroxy-6H-dibenzo(b,d)pyran-6-one inhibits the reaction [Doxorubicin results in increased expression of SQSTM1 protein] (PMID 39725191)
- 3-methyladenine inhibits the reaction [3,8-dihydroxy-6H-dibenzo(b,d)pyran-6-one inhibits the reaction [Doxorubicin results in increased expression of SQSTM1 protein]] (PMID 39725191)
- 4-(((4-carboxybutyl) (2- (5-fluoro-2-((4'-(trifluoromethyl) biphenyl-4-yl)methoxy)phenyl)ethyl) amino)methyl)benzoic acid inhibits the reaction [Doxorubicin results in increased expression of SQSTM1 protein] (PMID 32652078)
- 4,6-dimorpholino-N-(4-nitrophenyl)-1,3,5-triazin-2-amine inhibits the reaction [dehydroandrographolide inhibits the reaction [Doxorubicin results in increased expression of SQSTM1 protein]] (PMID 38964637)
- 6-chloro-2,3,4,9-tetrahydro-1H-carbazole-1-carboxamide inhibits the reaction [Canagliflozin inhibits the reaction [Doxorubicin results in increased expression of SQSTM1 protein]] (PMID 39631538)
- Canagliflozin inhibits the reaction [Doxorubicin results in increased expression of SQSTM1 protein] (PMID 39631538)
- Chloroquine inhibits the reaction [dehydroandrographolide inhibits the reaction [Doxorubicin results in increased expression of SQSTM1 protein]] (PMID 38964637)
- corosolic acid inhibits the reaction [Doxorubicin results in increased expression of SQSTM1 protein] (PMID 34296331)
- dehydroandrographolide inhibits the reaction [Doxorubicin results in increased expression of SQSTM1 protein] (PMID 38964637)
- Glycyrrhizic Acid affects the reaction [Doxorubicin results in increased expression of SQSTM1 protein] (PMID 32525084)
- TFEB protein affects the reaction [dehydroandrographolide inhibits the reaction [Doxorubicin results in increased expression of SQSTM1 protein]] (PMID 38964637)
- TFEB protein promotes the reaction [corosolic acid inhibits the reaction [Doxorubicin results in increased expression of SQSTM1 protein]] (PMID 34296331)
- Valsartan inhibits the reaction [Doxorubicin results in decreased expression of SQSTM1 protein] (PMID 34273911)
- Propolis inhibits the reaction [Doxorubicin results in decreased expression of STAR mRNA] (PMID 24593989)
- dapagliflozin inhibits the reaction [Doxorubicin results in decreased expression of STAT3 protein] (PMID 35438302)
- Betaine inhibits the reaction [Doxorubicin results in increased expression of TAB1 mRNA] (PMID 37840533, 38651543)
- TAF1 protein results in decreased susceptibility to Doxorubicin (PMID 15124910)
- 4,6-dimorpholino-N-(4-nitrophenyl)-1,3,5-triazin-2-amine inhibits the reaction [dehydroandrographolide inhibits the reaction [Doxorubicin affects the localization of TFEB protein]] (PMID 38964637)
- dehydroandrographolide inhibits the reaction [Doxorubicin affects the localization of TFEB protein] (PMID 38964637)
- Deferoxamine inhibits the reaction [Doxorubicin results in decreased expression of TFRC mRNA] (PMID 24089420)
- benazepril inhibits the reaction [Doxorubicin results in increased expression of TGFB1 mRNA] (PMID 10515446)
- benazepril inhibits the reaction [Doxorubicin results in increased expression of TGFB1 protein] (PMID 10515446, 20493835)
- celastrol inhibits the reaction [Doxorubicin results in increased expression of TGFB1 mRNA] (PMID 30588110)
- celastrol inhibits the reaction [Doxorubicin results in increased expression of TGFB1 protein] (PMID 30588110)
- chloroquine diphosphate promotes the reaction [Doxorubicin inhibits the reaction [Thioacetamide results in increased expression of TGFB1 mRNA]] (PMID 29133031)
- Cilazapril inhibits the reaction [Doxorubicin results in increased expression of TGFB1 protein] (PMID 15331931)
- coenzyme Q10 inhibits the reaction [Doxorubicin results in increased expression of TGFB1 protein] (PMID 27087047)
- corilagin inhibits the reaction [Doxorubicin results in increased expression of TGFB1 protein] (PMID 34369273)
- Doxorubicin inhibits the reaction [Thioacetamide results in increased expression of TGFB1 mRNA] (PMID 29133031)
- Doxorubicin promotes the reaction [chloroquine diphosphate inhibits the reaction [Thioacetamide results in increased expression of TGFB1 mRNA]] (PMID 29133031)
- Doxorubicin results in increased expression of and results in increased secretion of TGFB1 protein (PMID 19558898)
- Glycyrrhizic Acid inhibits the reaction [Doxorubicin results in increased expression of and results in increased secretion of TGFB1 protein] (PMID 19558898)
- Glycyrrhizic Acid inhibits the reaction [Doxorubicin results in increased expression of TGFB1 mRNA] (PMID 19558898)
- Glycyrrhizic Acid inhibits the reaction [Doxorubicin results in increased expression of TGFB1 protein] (PMID 19558898)
- [Losartan co-treated with Cilazapril] inhibits the reaction [Doxorubicin results in increased expression of TGFB1 protein] (PMID 15331931)
- Losartan inhibits the reaction [Doxorubicin results in increased expression of TGFB1 protein] (PMID 15331931)
- paeonol inhibits the reaction [Doxorubicin results in increased expression of TGFB1 mRNA] (PMID 31307187)
- plumbagin inhibits the reaction [Doxorubicin results in increased expression of TGFB1 protein] (PMID 32691977)
- Proanthocyanidins inhibits the reaction [Doxorubicin results in increased expression of TGFB1 protein] (PMID 33484087)
- pyrrolidine dithiocarbamic acid affects the reaction [Doxorubicin results in increased expression of TGFB1 mRNA] (PMID 11124598)
- Resveratrol inhibits the reaction [Doxorubicin results in increased expression of TGFB1] (PMID 24939721)
- Sirolimus inhibits the reaction [Doxorubicin results in increased expression of TGFB1 protein] (PMID 17550925)
- Sodium Bicarbonate inhibits the reaction [Doxorubicin results in increased expression of TGFB1 mRNA] (PMID 10430982)
- SRT1720 inhibits the reaction [Doxorubicin results in increased expression of TGFB1 protein] (PMID 37030624)
- Tretinoin inhibits the reaction [Doxorubicin results in increased expression of TGFB1 protein] (PMID 20493835)
- benazepril inhibits the reaction [Doxorubicin results in increased expression of TIMP1 mRNA] (PMID 19357873)
- benazepril inhibits the reaction [Doxorubicin results in increased expression of TIMP1 protein] (PMID 19357873)
- celastrol inhibits the reaction [Doxorubicin results in decreased expression of TIMP1 mRNA] (PMID 30588110)
- celastrol inhibits the reaction [Doxorubicin results in decreased expression of TIMP1 protein] (PMID 30588110)
- Lisinopril inhibits the reaction [Doxorubicin results in decreased expression of TIMP1 protein] (PMID 20051877)
- Razoxane inhibits the reaction [Doxorubicin results in increased expression of TIMP1 mRNA] (PMID 19915844)
- Tretinoin inhibits the reaction [Doxorubicin results in increased expression of TIMP1 mRNA] (PMID 19357873)
- Tretinoin inhibits the reaction [Doxorubicin results in increased expression of TIMP1 protein] (PMID 19357873)
- [Doxorubicin co-treated with Fungal Polysaccharides] results in decreased expression of TIRAP mRNA (PMID 27181935)
- Fungal Polysaccharides inhibits the reaction [Doxorubicin results in increased expression of TLR1 mRNA] (PMID 27181935)
- [Doxorubicin co-treated with Fungal Polysaccharides] results in decreased expression of TLR2 mRNA (PMID 27181935)
- anethole inhibits the reaction [Doxorubicin results in increased expression of TLR4 mRNA] (PMID 39029857)
- Betaine inhibits the reaction [Doxorubicin results in increased expression of TLR4 mRNA] (PMID 37840533)
